Transcription factor: MECOM (MDS1 and EVI1 complex locus)
Species: Homo sapiens
Database: CollecTRI
Content: signed transcription factor to target gene interactions collected from curated and text-mined resources

Activated targets (10):
- GATA1 (GATA binding protein 1): SIGNOR; PMID 15889140
- FOS (Fos proto-oncogene, AP-1 transcription factor subunit): GEREDB, NTNU curated; PMID 15156182, 7929053
- ANGPT1 (angiopoietin 1): SIGNOR; PMID 15889140
- GATA2 (GATA binding protein 2): ExTRI, NTNU curated, SIGNOR; PMID 15889140
- E2F1 (E2F transcription factor 1): NTNU curated; PMID 14555651
- ANGPT2 (angiopoietin 2): SIGNOR; PMID 15889140
- PBX1 (PBX homeobox 1): ExTRI, GEREDB, SIGNOR; PMID 19767769
- MAP2 (microtubule associated protein 2): GEREDB; PMID 10470856
- ZBTB16 (zinc finger and BTB domain containing 16): ExTRI, GEREDB; PMID 12200691
- TEK (TEK receptor tyrosine kinase): SIGNOR; PMID 15889140

Repressed targets (3):
- CA3 (carbonic anhydrase 3): ExTRI, GEREDB; PMID 20015077
- SERPINE1 (serpin family E member 1): GEREDB, NTNU curated; PMID 17409414, 23517670
- SMAD7 (SMAD family member 7): ExTRI, GEREDB; PMID 15849193

Targets with no sign in the literature, counted as activated by default (7):
- CALCA (calcitonin related polypeptide alpha): ExTRI; PMID 11587364
- CALR (calreticulin): ExTRI; PMID 18303859, 18765291
- CLDN1 (claudin 1): ExTRI; PMID 23517670
- CSF1R (colony stimulating factor 1 receptor): ExTRI; PMID 8577711, 8585955, 9209363
- MBD3 (methyl-CpG binding domain protein 3): ExTRI; PMID 18500823
- MECOM (MDS1 and EVI1 complex locus): ExTRI; PMID 11587364, 16204320, 21190993
- PPARG (peroxisome proliferator activated receptor gamma): ExTRI, NTNU curated; PMID 22473998
